LUC7L2: innate immunity interactions
Curated in InnateDB. Organism: Homo sapiens.

- APP physically associates with LUC7L2 (physical association). protein array, PMID 21832049
- RNF2 (RING1B) physically associates with LUC7L2 (physical association). anti bait coimmunoprecipitation, epithelial cell, prostate gland, PMID 24457600